Pathway figure: Metabolic pathways of 3-MeO-PCPy
Paper: New Psychoactive Substances 3-Methoxyphencyclidine (3-MeO-PCP) and 3-Methoxyrolicyclidine (3-MeO-PCPy): Metabolic Fate Elucidated with Rat Urine and Human Liver Preparations and their Detectability in Urine by GC-MS, “LC-(High Resolution)-MSn” and “LC-(High Resolution)-MS/MS”. Julian A. Michely, et al. Curr Neuropharmacol. 2017 Jul;15(5):692-712. PMC5771046, F3

Caption: Metabolic pathways of 3-MeO-PCPy. Undefined positions of hydroxylation are indicated by unspecific bonds. Parent compound is marked by a box. Two arrows indicate a pathway that contains multiple metabolism steps. Structures in brackets are postulated intermediate metabolites.
